YKL069W (SGD:S000001552)
GO-CAM causal activity model. Organism: Saccharomyces cerevisiae S288C.

Annotated activities:
- YKL069W has L-methionine (R)-S-oxide reductase activity [direct assay: PMID 19049972]
- YKL069W acts in cellular response to oxidative stress [mutant phenotype: PMID 19049972]
Other statements:
- YKL069W (located in cytoplasm) [high throughput direct assay: PMID 14562095]
- YKL069W (located in cytosol) [high throughput direct assay: PMID 26928762]
- YKL069W (located in nucleus) [high throughput direct assay: PMID 22842922]